One subsystem of iEcSMS35_1347, a genome-scale metabolic model of Escherichia coli SMS-3-5: 333 reactions and 246 genes (part 2 of 2).

- Glycolate [periplasm] + Sodium [periplasm] → Glycolate [cytosol] + Sodium [cytosol]. Glycolate transport via sodium symport (periplasm), encoded by actP [EcSMS35_4529].
- ATP [cytosol] + H2O [cytosol] + Isethionic acid [periplasm] → ADP [cytosol] + H+ [cytosol] + Isethionic acid [cytosol] + Phosphate [cytosol]. Isethionate transport via ABC system (periplasm), encoded by (tauA [EcSMS35_0394] and tauB [EcSMS35_0395] and tauC [EcSMS35_0396]) or (EcSMS35_2183 and EcSMS35_2186 and EcSMS35_2185).
- ATP [cytosol] + H2O [cytosol] + KDO(2)-lipid IV(A) [cytosol] → ADP [cytosol] + H+ [cytosol] + KDO(2)-lipid IV(A) [periplasm] + Phosphate [cytosol]. KDO(2)-lipid IV A transport via ABC system (periplasm), encoded by msbA [EcSMS35_2206].
- ATP [cytosol] + H2O [cytosol] + L-Leucine [periplasm] → ADP [cytosol] + H+ [cytosol] + L-Leucine [cytosol] + Phosphate [cytosol]. L-leucine transport via ABC system (periplasm), encoded by (livF [EcSMS35_3735] and livG [EcSMS35_3737] and livH [EcSMS35_3739] and livJ [EcSMS35_3743] and livM [EcSMS35_3738]) or (livF [EcSMS35_3735] and livG [EcSMS35_3737] and livH [EcSMS35_3739] and livK [EcSMS35_3740] and livM [EcSMS35_3738]).
- H+ [periplasm] + L-Leucine [periplasm] ⇌ H+ [cytosol] + L-Leucine [cytosol]. L-leucine reversible transport via proton symport (periplasm), encoded by brnQ [EcSMS35_0432].
- H+ [periplasm] + Lipoate [periplasm] → H+ [cytosol] + Lipoate [cytosol]. Lipoate transport via proton symport (periplasm), no gene assigned.
- Glycerol [cytosol] ⇌ Glycerol [periplasm]. Glycerol transport via channel (periplasm), encoded by glpF [EcSMS35_4367] (can also be spontaneous).
- H+ [periplasm] + L-Lyxose [periplasm] → H+ [cytosol] + L-Lyxose [cytosol]. L-Lyxose transport via proton symport (periplasm), encoded by rhaT [EcSMS35_4298].
- 2 H+ [periplasm] + D-Malate [periplasm] → 2 H+ [cytosol] + D-Malate [cytosol]. D-Malate transport via proton symport (2 H) (periplasm), encoded by dctA [EcSMS35_3836].
- ATP [cytosol] + H2O [cytosol] + Maltohexaose [periplasm] → ADP [cytosol] + H+ [cytosol] + Maltohexaose [cytosol] + Phosphate [cytosol]. Maltohexaose transport via ABC system (periplasm), encoded by malE [EcSMS35_4496] and malF [EcSMS35_4495] and malG [EcSMS35_4494] and malK [EcSMS35_4497].
- ATP [cytosol] + H2O [cytosol] + Maltopentaose [periplasm] → ADP [cytosol] + H+ [cytosol] + Maltopentaose [cytosol] + Phosphate [cytosol]. Maltopentaose transport via ABC system (periplasm), encoded by malE [EcSMS35_4496] and malF [EcSMS35_4495] and malG [EcSMS35_4494] and malK [EcSMS35_4497].
- ATP [cytosol] + H2O [cytosol] + Maltotriose [periplasm] → ADP [cytosol] + H+ [cytosol] + Maltotriose [cytosol] + Phosphate [cytosol]. Maltotriose transport via ABC system (periplasm) (EC 3.6.3), encoded by malE [EcSMS35_4496] and malF [EcSMS35_4495] and malG [EcSMS35_4494] and malK [EcSMS35_4497].
- ATP [cytosol] + H2O [cytosol] + Maltotetraose [periplasm] → ADP [cytosol] + H+ [cytosol] + Maltotetraose [cytosol] + Phosphate [cytosol]. Maltotetraose transport via ABC system (periplasm) (EC 3.6.3), encoded by malE [EcSMS35_4496] and malF [EcSMS35_4495] and malG [EcSMS35_4494] and malK [EcSMS35_4497].
- ATP [cytosol] + H2O [cytosol] + Maltose [periplasm] → ADP [cytosol] + H+ [cytosol] + Maltose [cytosol] + Phosphate [cytosol]. Maltose transport via ABC system (periplasm) (EC 3.6.3.19), encoded by malE [EcSMS35_4496] and malF [EcSMS35_4495] and malG [EcSMS35_4494] and malK [EcSMS35_4497].
- Maltose [periplasm] + Phosphoenolpyruvate [cytosol] → Maltose 6'-phosphate [cytosol] + Pyruvate [cytosol]. Maltose transport via PEP:Pyr PTS (periplasm), encoded by crr [EcSMS35_2572] and malX [EcSMS35_1578] and ptsH [EcSMS35_2570] and ptsI [EcSMS35_2571].
- D-Mannose 6-phosphate [periplasm] + 2 Phosphate [cytosol] → D-Mannose 6-phosphate [cytosol] + 2 Phosphate [periplasm]. Mannose-6-phosphate transport via phosphate antiport (periplasm), encoded by uhpT [EcSMS35_4031].
- D-Mannose [periplasm] + Phosphoenolpyruvate [cytosol] → D-Mannose 6-phosphate [cytosol] + Pyruvate [cytosol]. D-mannose transport via PEP:Pyr PTS (periplasm), encoded by manX [EcSMS35_1371] and manY [EcSMS35_1370] and manZ [EcSMS35_1369] and ptsH [EcSMS35_2570] and ptsI [EcSMS35_2571].
- Glycine [periplasm] + H+ [periplasm] → Glycine [cytosol] + H+ [cytosol]. Glycine transport in via proton symport (periplasm), encoded by cycA [EcSMS35_4685] or EcSMS35_1387.
- Glycine [periplasm] + H+ [periplasm] ⇌ Glycine [cytosol] + H+ [cytosol]. Glycine transport in via proton symport (periplasm), no gene assigned.
- Glycine [periplasm] + Sodium [periplasm] → Glycine [cytosol] + Sodium [cytosol]. Glycine transport in via sodium symport (periplasm), encoded by agcS [EcSMS35_0006].
- Methanol [periplasm] ⇌ Methanol [cytosol]. Methanol reversible transport via diffusion (periplasm), spontaneous (no gene).
- D-Mannitol [periplasm] + Phosphoenolpyruvate [cytosol] → D-Mannitol 1-phosphate [cytosol] + Pyruvate [cytosol]. Mannitol transport via PEP:Pyr PTS (periplasm), encoded by mtlA [EcSMS35_3932] and ptsH [EcSMS35_2570] and ptsI [EcSMS35_2571].
- H+ [periplasm] + Manganese [periplasm] → H+ [cytosol] + Manganese [cytosol]. Manganese (Mn+2) transport in via proton symport (periplasm), encoded by mntH [EcSMS35_2543].
- ATP [cytosol] + H2O [cytosol] + D-Methionine [periplasm] → ADP [cytosol] + H+ [cytosol] + D-Methionine [cytosol] + Phosphate [cytosol]. D-methionine transport via ABC system (periplasm), encoded by metI [EcSMS35_0210] and metN [EcSMS35_0211] and metQ [EcSMS35_0209].
- ATP [cytosol] + H2O [cytosol] + L-Methionine Sulfoxide [periplasm] → ADP [cytosol] + H+ [cytosol] + L-Methionine Sulfoxide [cytosol] + Phosphate [cytosol]. L-methionine S-oxide transport via ABC system (periplasm), no gene assigned.
- ATP [cytosol] + H2O [cytosol] + L-methionine-R-sulfoxide [periplasm] → ADP [cytosol] + H+ [cytosol] + L-methionine-R-sulfoxide [cytosol] + Phosphate [cytosol]. L-methionine R-oxide transport via ABC system (periplasm), no gene assigned.
- ATP [cytosol] + H2O [cytosol] + L-Methionine [periplasm] → ADP [cytosol] + H+ [cytosol] + L-Methionine [cytosol] + Phosphate [cytosol]. L-methionine transport via ABC system (periplasm), encoded by metI [EcSMS35_0210] and metN [EcSMS35_0211] and metQ [EcSMS35_0209].
- ATP [cytosol] + H2O [cytosol] + Methanesulfonate [periplasm] → ADP [cytosol] + H+ [cytosol] + Methanesulfonate [cytosol] + Phosphate [cytosol]. Methanesulfonate transport via ABC system (periplasm), encoded by EcSMS35_2183 and EcSMS35_2186 and EcSMS35_2185.
- Nicotinate [periplasm] → Nicotinate [cytosol]. Nicotinic acid uptake (periplasm), no gene assigned.
- NMN [periplasm] → NMN [cytosol]. NMN permease (periplasm), encoded by pnuC [EcSMS35_0775].
- H2O [cytosol] + NMN [periplasm] → H+ [cytosol] + Nicotinamide [cytosol] + Alpha-D-Ribose 5-phosphate [cytosol]. NMN transport via NMN glycohydrolase (periplasm) (EC 3.2.2.14), no gene assigned.
- ATP [cytosol] + H2O [cytosol] + 1,2-didodecanoyl-sn-glycerol 3-phosphate [cytosol] → ADP [cytosol] + H+ [cytosol] + 1,2-didodecanoyl-sn-glycerol 3-phosphate [periplasm] + Phosphate [cytosol]. Phosphatidate transport via ABC system (n-C12:0, periplasm), encoded by msbA [EcSMS35_2206].
- ATP [cytosol] + H2O [cytosol] + 1,2-ditetradecanoyl-sn-glycerol 3-phosphate [cytosol] → ADP [cytosol] + H+ [cytosol] + 1,2-ditetradecanoyl-sn-glycerol 3-phosphate [periplasm] + Phosphate [cytosol]. Phosphatidate transport via ABC system (n-C14:0, periplasm), encoded by msbA [EcSMS35_2206].
- ATP [cytosol] + H2O [cytosol] + 1,2-ditetradec-7-enoyl-sn-glycerol 3-phosphate [cytosol] → ADP [cytosol] + H+ [cytosol] + 1,2-ditetradec-7-enoyl-sn-glycerol 3-phosphate [periplasm] + Phosphate [cytosol]. Phosphatidate transport via ABC system (n-C14:1, periplasm), encoded by msbA [EcSMS35_2206].
- ATP [cytosol] + H2O [cytosol] + 1,2-dihexadecanoyl-sn-glycerol 3-phosphate [cytosol] → ADP [cytosol] + H+ [cytosol] + 1,2-dihexadecanoyl-sn-glycerol 3-phosphate [periplasm] + Phosphate [cytosol]. Phosphatidate transport via ABC system (n-C16:0, periplasm), encoded by msbA [EcSMS35_2206].
- ATP [cytosol] + H2O [cytosol] + 1,2-dihexadec-9-enoyl-sn-glycerol 3-phosphate [cytosol] → ADP [cytosol] + H+ [cytosol] + 1,2-dihexadec-9-enoyl-sn-glycerol 3-phosphate [periplasm] + Phosphate [cytosol]. Phosphatidate transport via ABC system (n-C16:1, periplasm), encoded by msbA [EcSMS35_2206].
- ATP [cytosol] + H2O [cytosol] + 1,2-dioctadecanoyl-sn-glycerol 3-phosphate [cytosol] → ADP [cytosol] + H+ [cytosol] + 1,2-dioctadecanoyl-sn-glycerol 3-phosphate [periplasm] + Phosphate [cytosol]. Phosphatidate transport via ABC system (n-C18:0, periplasm), encoded by msbA [EcSMS35_2206].
- ATP [cytosol] + H2O [cytosol] + 1,2-dioctadec-11-enoyl-sn-glycerol 3-phosphate [cytosol] → ADP [cytosol] + H+ [cytosol] + 1,2-dioctadec-11-enoyl-sn-glycerol 3-phosphate [periplasm] + Phosphate [cytosol]. Phosphatidate transport via ABC system (n-C18:1, periplasm), encoded by msbA [EcSMS35_2206].
- H+ [periplasm] + Phenylacetaldehyde [periplasm] ⇌ H+ [cytosol] + Phenylacetaldehyde [cytosol]. Phenylacetaldehyde reversible transport via proton symport (periplasm), no gene assigned.
- ATP [cytosol] + H2O [cytosol] + Phosphatidylglycerol (dihexadec-9-enoyl, n-C16:1) [cytosol] → ADP [cytosol] + H+ [cytosol] + Phosphatidylglycerol (dihexadec-9-enoyl, n-C16:1) [periplasm] + Phosphate [cytosol]. Phosphatidylglycerol transport via ABC system (n-C16:1, periplasm), encoded by msbA [EcSMS35_2206].
- 2 H+ [periplasm] + Orotate [periplasm] → 2 H+ [cytosol] + Orotate [cytosol]. Orotate transport via proton symport (2 H) (periplasm), encoded by dctA [EcSMS35_3836].
- ATP [cytosol] + H2O [cytosol] + Phosphatidylethanolamine (didodecanoyl, n-C12:0) [cytosol] → ADP [cytosol] + H+ [cytosol] + Phosphatidylethanolamine (didodecanoyl, n-C12:0) [periplasm] + Phosphate [cytosol]. Phosphatidylethanolamine transport via ABC system (n-C12:0, periplasm), encoded by msbA [EcSMS35_2206].
- ATP [cytosol] + H2O [cytosol] + Phosphatidylethanolamine (ditetradecanoyl, n-C14:0) [cytosol] → ADP [cytosol] + H+ [cytosol] + Phosphatidylethanolamine (ditetradecanoyl, n-C14:0) [periplasm] + Phosphate [cytosol]. Phosphatidylethanolamine transport via ABC system (n-C14:0, periplasm), encoded by msbA [EcSMS35_2206].
- ATP [cytosol] + H2O [cytosol] + Phosphatidylethanolamine (ditetradec-7-enoyl, n-C14:1) [cytosol] → ADP [cytosol] + H+ [cytosol] + Phosphatidylethanolamine (ditetradec-7-enoyl, n-C14:1) [periplasm] + Phosphate [cytosol]. Phosphatidylethanolamine transport via ABC system (n-C14:1, periplasm), encoded by msbA [EcSMS35_2206].
- ATP [cytosol] + H2O [cytosol] + Phosphatidylethanolamine (dihexadecanoyl, n-C16:0) [cytosol] → ADP [cytosol] + H+ [cytosol] + Phosphatidylethanolamine (dihexadecanoyl, n-C16:0) [periplasm] + Phosphate [cytosol]. Phosphatidylethanolamine transport via ABC system (n-C16:0, periplasm), encoded by msbA [EcSMS35_2206].
- ATP [cytosol] + H2O [cytosol] + Phosphatidylethanolamine (dihexadec-9enoyl, n-C16:1) [cytosol] → ADP [cytosol] + H+ [cytosol] + Phosphatidylethanolamine (dihexadec-9enoyl, n-C16:1) [periplasm] + Phosphate [cytosol]. Phosphatidylethanolamine transport via ABC system (n-C16:1, periplasm), encoded by msbA [EcSMS35_2206].
- ATP [cytosol] + H2O [cytosol] + Phosphatidylethanolamine (dioctadecanoyl, n-C18:0) [cytosol] → ADP [cytosol] + H+ [cytosol] + Phosphatidylethanolamine (dioctadecanoyl, n-C18:0) [periplasm] + Phosphate [cytosol]. Phosphatidylethanolamine transport via ABC system (n-C18:0, periplasm), encoded by msbA [EcSMS35_2206].
- ATP [cytosol] + H2O [cytosol] + Phosphatidylethanolamine (dioctadec-11-enoyl, n-C18:1) [cytosol] → ADP [cytosol] + H+ [cytosol] + Phosphatidylethanolamine (dioctadec-11-enoyl, n-C18:1) [periplasm] + Phosphate [cytosol]. Phosphatidylethanolamine transport via ABC system (n-C18:1, periplasm), encoded by msbA [EcSMS35_2206].
- ATP [cytosol] + H2O [cytosol] + Phosphatidylglycerol (dioctadecanoyl, n-C18:0) [cytosol] → ADP [cytosol] + H+ [cytosol] + Phosphatidylglycerol (dioctadecanoyl, n-C18:0) [periplasm] + Phosphate [cytosol]. Phosphatidylglycerol transport via ABC system (n-C18:0, periplasm), encoded by msbA [EcSMS35_2206].
- ATP [cytosol] + H2O [cytosol] + Phosphatidylglycerol (dioctadec-11-enoyl, n-C18:1) [cytosol] → ADP [cytosol] + H+ [cytosol] + Phosphatidylglycerol (dioctadec-11-enoyl, n-C18:1) [periplasm] + Phosphate [cytosol]. Phosphatidylglycerol transport via ABC system (n-C18:1, periplasm), encoded by msbA [EcSMS35_2206].
- ATP [cytosol] + H2O [cytosol] + Phosphatidylglycerol (didodecanoyl, n-C12:0) [cytosol] → ADP [cytosol] + H+ [cytosol] + Phosphatidylglycerol (didodecanoyl, n-C12:0) [periplasm] + Phosphate [cytosol]. Phosphatidylglycerol transport via ABC system (n-C12:0, periplasm), encoded by msbA [EcSMS35_2206].
- ATP [cytosol] + H2O [cytosol] + Phosphatidylglycerol (ditetradecanoyl, n-C14:0) [cytosol] → ADP [cytosol] + H+ [cytosol] + Phosphatidylglycerol (ditetradecanoyl, n-C14:0) [periplasm] + Phosphate [cytosol]. Phosphatidylglycerol transport via ABC system (n-C14:0, periplasm), encoded by msbA [EcSMS35_2206].
- ATP [cytosol] + H2O [cytosol] + Phosphatidylglycerol (ditetradec-7-enoyl, n-C14:1) [cytosol] → ADP [cytosol] + H+ [cytosol] + Phosphatidylglycerol (ditetradec-7-enoyl, n-C14:1) [periplasm] + Phosphate [cytosol]. Phosphatidylglycerol transport via ABC system (n-C14:1, periplasm), encoded by msbA [EcSMS35_2206].
- ATP [cytosol] + H2O [cytosol] + Phosphatidylglycerol (dihexadecanoyl, n-C16:0) [cytosol] → ADP [cytosol] + H+ [cytosol] + Phosphatidylglycerol (dihexadecanoyl, n-C16:0) [periplasm] + Phosphate [cytosol]. Phosphatidylglycerol transport via ABC system (n-C16:0, periplasm), encoded by msbA [EcSMS35_2206].
- H+ [periplasm] + Phenylpropanoate [periplasm] ⇌ H+ [cytosol] + Phenylpropanoate [cytosol]. 3-phenylpropionate transport via proton symport, reversible (periplasm), encoded by hcaT [EcSMS35_2688].
- Sodium [periplasm] + (R)-Pantothenate [periplasm] → Sodium [cytosol] + (R)-Pantothenate [cytosol]. Pantothenate sodium symporter (periplasm), encoded by panF [EcSMS35_3553].
- ATP [cytosol] + H2O [cytosol] + L-Prolinylglycine [periplasm] → ADP [cytosol] + H+ [cytosol] + Phosphate [cytosol] + L-Prolinylglycine [cytosol]. L-Prolinylglycine (Pro-Gly) transport via ABC system (periplasm), encoded by dppA [EcSMS35_3863] and dppB [EcSMS35_3862] and dppC [EcSMS35_3861] and dppD [EcSMS35_3860] and dppF [EcSMS35_3859].
- Propanal [cytosol] ⇌ Propanal [periplasm]. Propanal transport via channel (periplasm), no gene assigned.
- ATP [cytosol] + H2O [cytosol] + L-Proline [periplasm] → ADP [cytosol] + H+ [cytosol] + Phosphate [cytosol] + L-Proline [cytosol]. L-proline transport via ABC system (periplasm), encoded by proV [EcSMS35_2799] and proW [EcSMS35_2800] and proX [EcSMS35_2801].
- H+ [periplasm] + L-Proline [periplasm] ⇌ H+ [cytosol] + L-Proline [cytosol]. L-proline reversible transport via proton symport (periplasm), encoded by proP [EcSMS35_4576].
- Sodium [periplasm] + L-Proline [periplasm] → Sodium [cytosol] + L-Proline [cytosol]. Na+/Proline-L symporter (periplasm), encoded by putP [EcSMS35_2108].
- Sodium [periplasm] + Propionate (n-C3:0) [periplasm] → Sodium [cytosol] + Propionate (n-C3:0) [cytosol]. Na+/Propionate symporter (periplasm), encoded by putP [EcSMS35_2108].
- ATP [cytosol] + H2O [cytosol] + Phosphatidylglycerophosphate (didodecanoyl, n-C12:0) [cytosol] → ADP [cytosol] + H+ [cytosol] + Phosphatidylglycerophosphate (didodecanoyl, n-C12:0) [periplasm] + Phosphate [cytosol]. Phosphatidylglycerophosphate transport via ABC system (n-C12:0, periplasm), encoded by msbA [EcSMS35_2206].
- ATP [cytosol] + H2O [cytosol] + Putrescine [periplasm] → ADP [cytosol] + H+ [cytosol] + Phosphate [cytosol] + Putrescine [cytosol]. Putrescine transport via ABC system (periplasm) (EC 3.6.3.31), encoded by (potF [EcSMS35_0882] and potG [EcSMS35_0883] and potH [EcSMS35_0884] and potI [EcSMS35_0885]) or (potA [EcSMS35_2000] and potB [EcSMS35_2001] and potC [EcSMS35_2002] and potD [EcSMS35_2003]) or (ydcS [EcSMS35_1734] and ydcT [EcSMS35_1733] and ydcU [EcSMS35_1732] and ydcV [EcSMS35_1731]).
- Ornithine [cytosol] + Putrescine [periplasm] ⇌ Ornithine [periplasm] + Putrescine [cytosol]. Putrescine/ornithine antiporter (periplasm), encoded by potE [EcSMS35_0714].
- L-Arginine [periplasm] + Ornithine [cytosol] ⇌ L-Arginine [cytosol] + Ornithine [periplasm]. Arginine/ornithine antiporter (periplasm), encoded by arcD [EcSMS35_1594].
- Agmatine [cytosol] + L-Arginine [periplasm] ⇌ Agmatine [periplasm] + L-Arginine [cytosol]. Arginine/agmatine antiport (periplasm), encoded by adiC [EcSMS35_4580].
- L-Arginine [cytosol] + H+ [periplasm] → L-Arginine [periplasm] + H+ [cytosol]. L-arginine transport out via proton antiport (cytoplasm to periplasm), encoded by argO [EcSMS35_3059].
- L-Arginine [periplasm] + ATP [cytosol] + H2O [cytosol] → ADP [cytosol] + L-Arginine [cytosol] + H+ [cytosol] + Phosphate [cytosol]. L-arginine transport via ABC system (periplasm) (EC 3.6.3.21), encoded by (argT [EcSMS35_2466] and hisM [EcSMS35_2463] and hisP [EcSMS35_2462] and hisQ [EcSMS35_2464]) or (artI [EcSMS35_0891] and artJ [EcSMS35_0888] and artM [EcSMS35_0889] and artP [EcSMS35_0892] and artQ [EcSMS35_0890]).
- ATP [cytosol] + H2O [cytosol] + Ornithine [periplasm] → ADP [cytosol] + H+ [cytosol] + Ornithine [cytosol] + Phosphate [cytosol]. Ornithine transport via ABC system (periplasm) (EC 3.6.3.21), encoded by argT [EcSMS35_2466] and hisM [EcSMS35_2463] and hisP [EcSMS35_2462] and hisQ [EcSMS35_2464].
- H+ [periplasm] + Putrescine [periplasm] → H+ [cytosol] + Putrescine [cytosol]. Putrescine transport in via proton symport, encoded by EcSMS35_1826 or potE [EcSMS35_0714].
- ATP [cytosol] + H2O [cytosol] + Phosphatidylglycerophosphate (ditetradecanoyl, n-C14:0) [cytosol] → ADP [cytosol] + H+ [cytosol] + Phosphatidylglycerophosphate (ditetradecanoyl, n-C14:0) [periplasm] + Phosphate [cytosol]. Phosphatidylglycerophosphate transport via ABC system (n-C14:0, periplasm), encoded by msbA [EcSMS35_2206].
- ATP [cytosol] + H2O [cytosol] + Phosphatidylglycerophosphate (ditetradec-7-enoyl, n-C14:1) [cytosol] → ADP [cytosol] + H+ [cytosol] + Phosphatidylglycerophosphate (ditetradec-7-enoyl, n-C14:1) [periplasm] + Phosphate [cytosol]. Phosphatidylglycerophosphate transport via ABC system (n-C14:1, periplasm), encoded by msbA [EcSMS35_2206].
- ATP [cytosol] + H2O [cytosol] + D-Ribose [periplasm] → ADP [cytosol] + H+ [cytosol] + Phosphate [cytosol] + D-Ribose [cytosol]. D-ribose transport via ABC system (periplasm) (EC 3.6.3.17), encoded by (EcSMS35_4708 and EcSMS35_4705 and EcSMS35_4706 and EcSMS35_4707) or (rbsA [EcSMS35_4117] and rbsB [EcSMS35_4119] and rbsC [EcSMS35_4118] and rbsD [EcSMS35_4116]) or (alsA [EcSMS35_4553] and alsB [EcSMS35_4554] and alsC [EcSMS35_4552]).
- Pyridoxamine [periplasm] → Pyridoxamine [cytosol]. Pyridoxamine import, no gene assigned.
- ATP [cytosol] + H2O [cytosol] + Phosphatidylglycerophosphate (dihexadecanoyl, n-C16:0) [cytosol] → ADP [cytosol] + H+ [cytosol] + Phosphatidylglycerophosphate (dihexadecanoyl, n-C16:0) [periplasm] + Phosphate [cytosol]. Phosphatidylglycerophosphate transport via ABC system (n-C16:0, periplasm), encoded by msbA [EcSMS35_2206].
- H+ [periplasm] + L-Rhamnose [periplasm] → H+ [cytosol] + L-Rhamnose [cytosol]. L-rhamnose transport via proton symport (periplasm), encoded by rhaT [EcSMS35_4298].
- Pyridoxine [periplasm] → Pyridoxine [cytosol]. Pyridoxine import, no gene assigned.
- ATP [cytosol] + H2O [cytosol] + Phosphatidylglycerophosphate (dihexadec-9-enoyl, n-C16:1) [cytosol] → ADP [cytosol] + H+ [cytosol] + Phosphatidylglycerophosphate (dihexadec-9-enoyl, n-C16:1) [periplasm] + Phosphate [cytosol]. Phosphatidylglycerophosphate transport via ABC system (n-C16:1, periplasm), encoded by msbA [EcSMS35_2206].
- Pyridoxal [periplasm] → Pyridoxal [cytosol]. Pyridoxal import, no gene assigned.
- ATP [cytosol] + H2O [cytosol] + Phosphatidylglycerophosphate (dioctadecanoyl, n-C18:0) [cytosol] → ADP [cytosol] + H+ [cytosol] + Phosphatidylglycerophosphate (dioctadecanoyl, n-C18:0) [periplasm] + Phosphate [cytosol]. Phosphatidylglycerophosphate transport via ABC system (n-C18:0, periplasm), encoded by msbA [EcSMS35_2206].
- Quinate [periplasm] ⇌ Quinate [cytosol]. Quinate transport (periplasm), no gene assigned.
- ATP [cytosol] + H2O [cytosol] + Phosphatidylglycerophosphate (dioctadec-11-enoyl, n-C18:1) [cytosol] → ADP [cytosol] + H+ [cytosol] + Phosphatidylglycerophosphate (dioctadec-11-enoyl, n-C18:1) [periplasm] + Phosphate [cytosol]. Phosphatidylglycerophosphate transport via ABC system (n-C18:1, periplasm), encoded by msbA [EcSMS35_2206].
- Phosphoenolpyruvate [cytosol] + D-Sorbitol [periplasm] → Pyruvate [cytosol] + D-Sorbitol 6-phosphate [cytosol]. D-sorbitol transport via PEP:Pyr PTS (periplasm), encoded by ptsH [EcSMS35_2570] and ptsI [EcSMS35_2571] and srlA [EcSMS35_2825] and srlB [EcSMS35_2827] and srlE [EcSMS35_2826].
- H+ [periplasm] + L-Serine [periplasm] ⇌ H+ [cytosol] + L-Serine [cytosol]. L-serine reversible transport via proton symport (periplasm), encoded by EcSMS35_2936 or tdcC [EcSMS35_3412].
- Sodium [periplasm] + L-Serine [periplasm] → Sodium [cytosol] + L-Serine [cytosol]. L-serine via sodium symport (periplasm), encoded by sstT [EcSMS35_3381].
- H+ [periplasm] + Shikimate [periplasm] → H+ [cytosol] + Shikimate [cytosol]. Shikimate transport in via proton symport (periplasm), encoded by shiA [EcSMS35_1144].
- Phosphoenolpyruvate [cytosol] + Sucrose [periplasm] → Pyruvate [cytosol] + Sucrose 6-phosphate [cytosol]. Sucrose transport via PEP:Pyr  (periplasm), encoded by crr [EcSMS35_2572] and murP [EcSMS35_2584] and ptsH [EcSMS35_2570] and ptsI [EcSMS35_2571].
- ATP [cytosol] + H2O [cytosol] + Sulfoacetate [periplasm] → ADP [cytosol] + H+ [cytosol] + Phosphate [cytosol] + Sulfoacetate [cytosol]. Sulfoacetate transport via ABC system (periplasm), encoded by EcSMS35_2183 and EcSMS35_2186 and EcSMS35_2185.
- 3 H+ [periplasm] + D-tartrate [periplasm] → 3 H+ [cytosol] + D-tartrate [cytosol]. D-tartrate transport via proton symport (3 H) (periplasm), encoded by dcuB [EcSMS35_4589].
- ATP [cytosol] + H2O [cytosol] + Taurine [periplasm] → ADP [cytosol] + H+ [cytosol] + Phosphate [cytosol] + Taurine [cytosol]. Taurine transport via ABC system (periplasm) (EC 3.6.3.36), encoded by tauA [EcSMS35_0394] and tauB [EcSMS35_0395] and tauC [EcSMS35_0396].
- H+ [periplasm] + Thymidine [periplasm] → H+ [cytosol] + Thymidine [cytosol]. Thymidine transport in via proton symport (periplasm), encoded by nupC [EcSMS35_2544] or nupG [EcSMS35_3108].
- H+ [periplasm] + Thymidine [periplasm] ⇌ H+ [cytosol] + Thymidine [cytosol]. Thymidine transport in via proton symport (periplasm), encoded by xapB [EcSMS35_2560].
- Protein disulfide isomerase II (oxidized) [periplasm] + Fused thiol:disulfide interchange protein (reduced) [cytosol] → Protein disulfide isomerase II (reduced) [periplasm] + Fused thiol:disulfide interchange protein (oxidized) [cytosol]. Thiol:disulfide reductase (DsbC), encoded by dsbC [EcSMS35_3026] and dsbD [EcSMS35_4605].
- ATP [cytosol] + H2O [cytosol] + Thiamin [periplasm] → ADP [cytosol] + H+ [cytosol] + Phosphate [cytosol] + Thiamin [cytosol]. Thiamine transport via ABC system (periplasm), encoded by thiB [EcSMS35_0072] and thiP [EcSMS35_0071] and thiQ [EcSMS35_0070].
- Fused thiol:disulfide interchange protein (reduced) [cytosol] + Periplasmic disulfide isomerase/thiol-disulphide oxidase (oxidized) [periplasm] → Fused thiol:disulfide interchange protein (oxidized) [cytosol] + Periplasmic disulfide isomerase/thiol-disulphide oxidase (reduced) [periplasm]. Thiol:disulfide reductase (DsbG), encoded by dsbD [EcSMS35_4605] and dsbG [EcSMS35_0625].
- H+ [periplasm] + Thymine [cytosol] → H+ [cytosol] + Thymine [periplasm]. Thymine transport out via proton antiport (periplasm), no gene assigned.
- H+ [periplasm] + L-Tryptophan [periplasm] ⇌ H+ [cytosol] + L-Tryptophan [cytosol]. L-tryptophan reversible transport via proton symport (periplasm), encoded by mtr [EcSMS35_3457] or tnaB or EcSMS35_1701 or aroP [EcSMS35_0115].
- H+ [periplasm] + L-Tyrosine [periplasm] ⇌ H+ [cytosol] + L-Tyrosine [cytosol]. L-tyrosine reversible transport via proton symport (periplasm), encoded by EcSMS35_1701 or tyrP [EcSMS35_1276] or aroP [EcSMS35_0115] or pheP [EcSMS35_0594].
- Phosphoenolpyruvate [cytosol] + Trehalose [periplasm] → Pyruvate [cytosol] + Alpha,alpha'-Trehalose 6-phosphate [cytosol]. Trehalose transport via PEP:Pyr PTS (periplasm) (EC 2.7.1.69), encoded by crr [EcSMS35_2572] and ptsH [EcSMS35_2570] and ptsI [EcSMS35_2571] and treB [EcSMS35_4721].
- H+ [periplasm] + Uracil [periplasm] → H+ [cytosol] + Uracil [cytosol]. Uracil transport in via proton symport (periplasm), encoded by uraA [EcSMS35_2644].
- H+ [periplasm] + Uracil [periplasm] ⇌ H+ [cytosol] + Uracil [cytosol]. Uracil transport in via proton symport (periplasm), encoded by EcSMS35_2119.
- ATP [cytosol] + H2O [cytosol] + Protoheme [cytosol] → ADP [cytosol] + H+ [cytosol] + Protoheme [periplasm] + Phosphate [cytosol]. Protoheme transport via ABC system (periplasm) (EC 3.6.3.41), encoded by ccmA [EcSMS35_2349] and ccmB [EcSMS35_2348] and ccmC [EcSMS35_2347] and ccmD [EcSMS35_2346] and ccmE [EcSMS35_2345].
- H+ [periplasm] + L-Xylulose [periplasm] → H+ [cytosol] + L-Xylulose [cytosol]. L-xylulose transport in via proton symport (periplasm), encoded by EcSMS35_3900 and EcSMS35_3901 and EcSMS35_3902.
- ATP [cytosol] + H2O [cytosol] + D-Xylose [periplasm] → ADP [cytosol] + H+ [cytosol] + Phosphate [cytosol] + D-Xylose [cytosol]. D-xylose transport via ABC system (periplasm), encoded by xylF [EcSMS35_3889] and xylG [EcSMS35_3890] and xylH [EcSMS35_3891].
- Urea [periplasm] ⇌ Urea [cytosol]. Urea transport via facilitate diffusion (periplasm), encoded by glpF [EcSMS35_4367].
- H+ [periplasm] + Uridine [periplasm] → H+ [cytosol] + Uridine [cytosol]. Uridine transport in via proton symport (periplasm), encoded by nupC [EcSMS35_2544] or nupG [EcSMS35_3108].
- H+ [periplasm] + Uridine [periplasm] ⇌ H+ [cytosol] + Uridine [cytosol]. Uridine transport in via proton symport (periplasm), encoded by xapB [EcSMS35_2560].
- ATP [cytosol] + H2O [cytosol] + L-Valine [periplasm] → ADP [cytosol] + H+ [cytosol] + Phosphate [cytosol] + L-Valine [cytosol]. L-valine transport via ABC system (periplasm), encoded by livF [EcSMS35_3735] and livG [EcSMS35_3737] and livH [EcSMS35_3739] and livJ [EcSMS35_3743] and livM [EcSMS35_3738].
- H+ [periplasm] + L-Valine [periplasm] ⇌ H+ [cytosol] + L-Valine [cytosol]. L-valine reversible transport via proton symport (periplasm), encoded by brnQ [EcSMS35_0432] or (EcSMS35_2805 and EcSMS35_2804).
- H+ [periplasm] + L-Phenylalanine [periplasm] ⇌ H+ [cytosol] + L-Phenylalanine [cytosol]. L-phenylalanine reversible transport via proton symport (periplasm), encoded by EcSMS35_1701 or aroP [EcSMS35_0115] or pheP [EcSMS35_0594].
- H+ [periplasm] + Xanthine [periplasm] → H+ [cytosol] + Xanthine [cytosol]. Xanthine transport in via proton symport (periplasm), encoded by yicE [EcSMS35_3989] or EcSMS35_3015.
- Xanthine [periplasm] ⇌ Xanthine [cytosol]. Xanthine reversible transport (periplasm), no gene assigned.
- H+ [periplasm] + Xanthosine [periplasm] ⇌ H+ [cytosol] + Xanthosine [cytosol]. Xanthosine transport via proton symport (periplasm), encoded by xapB [EcSMS35_2560].
- 4-Hydroxy-L-threonine [periplasm] + H+ [periplasm] ⇌ 4-Hydroxy-L-threonine [cytosol] + H+ [cytosol]. 4-hydroxy-L-threonine transport, encoded by tdcC [EcSMS35_3412].
- 1-deoxy-D-xylulose [periplasm] + H+ [periplasm] → 1-deoxy-D-xylulose [cytosol] + H+ [cytosol]. 1-deoxy-d-xyluose transport, no gene assigned.
- N-Acetyl-D-galactosamine [periplasm] + Phosphoenolpyruvate [cytosol] → N Acetyl D galactosamine 6 phosphate [cytosol] + Pyruvate [cytosol]. N-Acetyl-D-galactosamine transport via PEP:Pyr PTS  (periplasm), encoded by agaV [EcSMS35_3430] and agaW [EcSMS35_3431] and agaE [EcSMS35_3432] and agaF [EcSMS35_3433] and nagA1 [EcSMS35_3434].
- L-Arabinose [cytosol] + H+ [periplasm] → L-Arabinose [periplasm] + H+ [cytosol]. L-arabinose transport via proton antiport (periplasm), encoded by sotB [EcSMS35_1642].
- L-Arabinose [periplasm] + ATP [cytosol] + H2O [cytosol] → ADP [cytosol] + L-Arabinose [cytosol] + H+ [cytosol] + Phosphate [cytosol]. L-arabinose transport via ABC system (periplasm) (EC 3.6.3.17), encoded by araF [EcSMS35_1285] and araG [EcSMS35_1286] and araH [EcSMS35_1287].
- L-Arabinose [periplasm] + H+ [periplasm] ⇌ L-Arabinose [cytosol] + H+ [cytosol]. L-arabinose transport via proton symport (periplasm), encoded by araE [EcSMS35_2989].
- 1,5-Diaminopentane [cytosol] + H+ [periplasm] + L-Lysine [periplasm] → 1,5-Diaminopentane [periplasm] + H+ [cytosol] + L-Lysine [cytosol]. Lysine/Cadaverine antiporter (periplasm), encoded by EcSMS35_4601.
- H+ [periplasm] + L-Lysine [cytosol] → H+ [cytosol] + L-Lysine [periplasm]. L-lysine transport out via proton antiport (cytoplasm to periplasm), encoded by argO [EcSMS35_3059].
- ATP [cytosol] + H2O [cytosol] + L-Lysine [periplasm] → ADP [cytosol] + H+ [cytosol] + L-Lysine [cytosol] + Phosphate [cytosol]. L-lysine transport via ABC system (periplasm) (EC 3.6.3.21), encoded by argT [EcSMS35_2466] and hisM [EcSMS35_2463] and hisP [EcSMS35_2462] and hisQ [EcSMS35_2464].
- H+ [periplasm] + L-Lysine [periplasm] → H+ [cytosol] + L-Lysine [cytosol]. L-lysine transport in via proton symport (periplasm), encoded by lysP [EcSMS35_2303].
- Citrate [cytosol] + H+ [periplasm] → Citrate [periplasm] + H+ [cytosol]. Citrate transport out via proton antiport (periplasm), no gene assigned.
- Citrate [periplasm] + Succinate [cytosol] → Citrate [cytosol] + Succinate [periplasm]. Citrate transport via succinate antiport (periplasm), encoded by EcSMS35_0631.
- 2 H+ [periplasm] + Succinate [periplasm] → 2 H+ [cytosol] + Succinate [cytosol]. Succinate transport via proton symport (2 H) (periplasm), encoded by dctA [EcSMS35_3836].
- L-Aspartate [periplasm] + Succinate [cytosol] → L-Aspartate [cytosol] + Succinate [periplasm]. Succinate:aspartate antiporter (periplasm), encoded by dcuA [EcSMS35_4607] or dcuB [EcSMS35_4589] or dcuC [EcSMS35_0640]. Closed in the default model.
- 3 H+ [periplasm] + Succinate [periplasm] → 3 H+ [cytosol] + Succinate [cytosol]. Succintate transport via proton symport (3 H) (periplasm), encoded by dcuB [EcSMS35_4589] or dcuA [EcSMS35_4607].
- H+ [periplasm] + Succinate [cytosol] → H+ [cytosol] + Succinate [periplasm]. Succinate transport out via proton antiport (periplasm), no gene assigned.
- Succinate [cytosol] + L-tartrate [periplasm] ⇌ Succinate [periplasm] + L-tartrate [cytosol]. Tartrate/succinate antiporter (periplasm), encoded by EcSMS35_3356.
- Fumarate [periplasm] + Succinate [cytosol] → Fumarate [cytosol] + Succinate [periplasm]. Succinate:fumarate antiporter (periplasm), encoded by dcuB [EcSMS35_4589] or dcuC [EcSMS35_0640] or dcuA [EcSMS35_4607]. Closed in the default model.
- L-Malate [periplasm] + Succinate [cytosol] → L-Malate [cytosol] + Succinate [periplasm]. Succinate:malate antiporter (periplasm), encoded by dcuA [EcSMS35_4607] or dcuB [EcSMS35_4589] or dcuC [EcSMS35_0640]. Closed in the default model.
- H+ [periplasm] + L-Malate [cytosol] → H+ [cytosol] + L-Malate [periplasm]. L-malate transport out via proton antiport (periplasm), no gene assigned.
- 2 H+ [periplasm] + L-Malate [periplasm] → 2 H+ [cytosol] + L-Malate [cytosol]. Malate transport via proton symport (2 H) (periplasm), encoded by dctA [EcSMS35_3836].
- 3 H+ [periplasm] + L-Malate [periplasm] → 3 H+ [cytosol] + L-Malate [cytosol]. Malate transport via proton symport (3 H) (periplasm), encoded by dcuB [EcSMS35_4589] or dcuA [EcSMS35_4607].
- Succinate [cytosol] + D-tartrate [periplasm] → Succinate [periplasm] + D-tartrate [cytosol]. Succinate:D-tartrate antiporter (periplasm), encoded by dcuB [EcSMS35_4589]. Closed in the default model.
- ATP [cytosol] + D-Carnitine [periplasm] + H2O [cytosol] → ADP [cytosol] + D-Carnitine [cytosol] + H+ [cytosol] + Phosphate [cytosol]. D-carnitine transport via ABC system (periplasm), encoded by proV [EcSMS35_2799] and proW [EcSMS35_2800] and proX [EcSMS35_2801].
- D-Carnitine [periplasm] + H+ [periplasm] ⇌ D-Carnitine [cytosol] + H+ [cytosol]. D-carnitine outward transport (H+ antiport), encoded by proP [EcSMS35_4576].
- D-Carnitine [cytosol] + L-Carnitine [periplasm] → D-Carnitine [periplasm] + L-Carnitine [cytosol]. L-carnitine/D-carnitine antiporter (periplasm), encoded by caiT [EcSMS35_0041].
- ATP [cytosol] + L-Cysteine [cytosol] + H2O [cytosol] → ADP [cytosol] + L-Cysteine [periplasm] + H+ [cytosol] + Phosphate [cytosol]. L-cysteine export via ABC system (cytoplasm to periplasm) (EC 3.6.3.21), encoded by cudC [EcSMS35_2235] and cydD [EcSMS35_2234].
- ATP [cytosol] + L-Cysteine [periplasm] + H2O [cytosol] → ADP [cytosol] + L-Cysteine [cytosol] + H+ [cytosol] + Phosphate [cytosol]. L-cysteine uptake via ABC system (periplasm) (EC 3.6.3.21), no gene assigned.
- L-Cysteine [cytosol] → L-Cysteine [periplasm]. L-cysteine export via facilitated transport, encoded by EcSMS35_2731 or eamA [EcSMS35_1631].
- Formate [periplasm] + H+ [periplasm] → Formate [cytosol] + H+ [cytosol]. Formate transport via proton symport (uptake only, periplasm), encoded by EcSMS35_2217 or fnt [EcSMS35_2639].
- Formate [cytosol] → Formate [periplasm]. Formate transport via diffusion (cytoplasm to periplasm), encoded by EcSMS35_2217 or fnt [EcSMS35_2639].
- ATP [cytosol] + Reduced glutathione [cytosol] + H2O [cytosol] → ADP [cytosol] + Reduced glutathione [periplasm] + H+ [cytosol] + Phosphate [cytosol]. Glutathione export via ABC system (cytoplasm to periplasm), encoded by cudC [EcSMS35_2235] and cydD [EcSMS35_2234].
- ATP [cytosol] + Reduced glutathione [periplasm] + H2O [cytosol] → ADP [cytosol] + Reduced glutathione [cytosol] + H+ [cytosol] + Phosphate [cytosol]. Reduced glutathione via ABC system (periplasm), encoded by gsiA [EcSMS35_0854] and gsiB [EcSMS35_0855] and gsiC [EcSMS35_0856] and gsiD [EcSMS35_0857].
- H+ [cytosol] + Indole [cytosol] → H+ [periplasm] + Indole [periplasm]. Indole transport via proton symport, irreversible (periplasm), encoded by (acrE [EcSMS35_3560] and acrF) and tolC [EcSMS35_3330].
- H+ [periplasm] + Indole [periplasm] ⇌ H+ [cytosol] + Indole [cytosol]. Indole transport via proton symport, reversible (periplasm), encoded by mtr [EcSMS35_3457].
- H+ [periplasm] + Lactose [cytosol] → H+ [cytosol] + Lactose [periplasm]. Lactose transport via proton aniport (periplasm), encoded by setB [EcSMS35_2319] or sotB [EcSMS35_1642].
- H+ [periplasm] + Lactose [periplasm] ⇌ H+ [cytosol] + Lactose [cytosol]. Lactose transport via proton symport (periplasm), encoded by lacY [EcSMS35_0374].
- H+ [periplasm] + Melibiose [periplasm] → H+ [cytosol] + Melibiose [cytosol]. Melibiose transport in via symport (periplasm), encoded by melB [EcSMS35_4586].
- H+ [periplasm] + Melibiose [cytosol] → H+ [cytosol] + Melibiose [periplasm]. Melibiose transport in via antiport (periplasm), encoded by sotB [EcSMS35_1642].
- ATP [cytosol] + H2O [cytosol] + Spermidine [periplasm] → ADP [cytosol] + H+ [cytosol] + Phosphate [cytosol] + Spermidine [cytosol]. Spermidine transport via ABC system (periplasm) (EC 3.6.3.31), encoded by (potA [EcSMS35_2000] and potB [EcSMS35_2001] and potC [EcSMS35_2002] and potD [EcSMS35_2003]) or (ydcS [EcSMS35_1734] and ydcT [EcSMS35_1733] and ydcU [EcSMS35_1732] and ydcV [EcSMS35_1731]).
- H+ [periplasm] + Spermidine [cytosol] → H+ [cytosol] + Spermidine [periplasm]. Spermidine transport out via proton antiport (periplasm), encoded by mdtI [EcSMS35_1600] and mdtJ [EcSMS35_1599].
- ATP [cytosol] + H2O [cytosol] + L-Threonine [periplasm] → ADP [cytosol] + H+ [cytosol] + Phosphate [cytosol] + L-Threonine [cytosol]. L-threonine transport via ABC system (periplasm), encoded by livF [EcSMS35_3735] and livG [EcSMS35_3737] and livH [EcSMS35_3739] and livJ [EcSMS35_3743] and livM [EcSMS35_3738].
- H+ [periplasm] + L-Threonine [cytosol] → H+ [cytosol] + L-Threonine [periplasm]. L-threonine efflux transport via proton antiport (periplasm), encoded by rhtA [EcSMS35_0837] or rhtC [EcSMS35_4190].
- H+ [periplasm] + L-Threonine [periplasm] ⇌ H+ [cytosol] + L-Threonine [cytosol]. L-threonine reversible transport via proton symport (periplasm), encoded by tdcC [EcSMS35_3412].
- Sodium [periplasm] + L-Threonine [periplasm] → Sodium [cytosol] + L-Threonine [cytosol]. L-threonine  via sodium symport (periplasm), encoded by sstT [EcSMS35_3381].
- D Arabinose [cytosol] + H+ [periplasm] → D Arabinose [periplasm] + H+ [cytosol]. D-arabinose transport via proton antiport (periplasm), encoded by sotB [EcSMS35_1642].
- D Arabinose [periplasm] + H+ [periplasm] ⇌ D Arabinose [cytosol] + H+ [cytosol]. D-arabinose transport via proton symport (periplasm), encoded by araE [EcSMS35_2989].
- D Arabinose [periplasm] + ATP [cytosol] + H2O [cytosol] → ADP [cytosol] + D Arabinose [cytosol] + H+ [cytosol] + Phosphate [cytosol]. D-arabinose transport via ABC system (periplasm), encoded by araF [EcSMS35_1285] and araG [EcSMS35_1286] and araH [EcSMS35_1287].

Subsystem: Transport, Inner Membrane